Operon: yjjN
Species: Escherichia coli K-12 MG1655
Database: RegulonDB 14.5
Location: 4595990-4597012, forward strand
Promoter sequences: the transcription start is the capital letter

Genes in order:
1. lgoD (b4358): L-galactonate oxidoreductase

Transcription units:
- lgoD; activated by CRP-cyclic-AMP; repressed by UxuR, ExuR-α-D-galacturonate, α-D-glucuronate-. Weak evidence.
